One subsystem of OptFlux repository model iCyh755, a genome-scale metabolic model of an organism that the file does not name: 12 reactions and 37 genes.
The model file names no subsystems; reactions are grouped by the subsystem or pathway that their identifiers have in BiGG, VMH, KEGG or MetaCyc, so a group may be only a fragment of its pathway.

1. NAD(P) transhydrogenase, EC 1.6.1.1
   NADH [cytosol] + NADP [cytosol] + 2 H+ [periplasm] → NAD [cytosol] + 2 H+ [cytosol] + NADPH [cytosol]
   Genes: Cyan8802_3200 and Cyan8802_3202

2. NADH dehydrogenase 2 (plastoquinone-8) (tilacoide), EC 1.6.99.3
   NADH [cytosol] + H+ [cytosol] + Plastoquinone A [thylakoid Lumen] → NAD [cytosol] + Plastoquinol-9 [thylakoid Lumen]
   Genes: Cyan8802_2631 or Cyan8802_0029 or Cyan8802_0708

3. succinate dehydrogenase (tilacoild), EC 1.3.99.1
   Succinate [cytosol] + Plastoquinone A [thylakoid Lumen] → Fumarate [cytosol] + Plastoquinol-9 [thylakoid Lumen]
   Genes: (Cyan8802_1882) and (Cyan8802_0404)

4. NAD(P)H dehydrogenase (plastoquinone-8 & 3 protons) (tilacoide), EC 1.6.5.2
   4 H+ [cytosol] + NADPH [cytosol] + Plastoquinone A [thylakoid Lumen] → NADP [cytosol] + 3 H+ [thylakoid Lumen] + Plastoquinol-9 [thylakoid Lumen]
   Genes: (Cyan8802_1070 and Cyan8802_1069 and Cyan8802_2062 and Cyan8802_0096 and Cyan8802_0095 and Cyan8802_0094 and Cyan8802_1039 and Cyan8802_1040 and Cyan8802_1041 and Cyan8802_1042 and Cyan8802_4062 and Cyan8802_3886 and Cyan8802_2573) or (Cyan8802_1070 and Cyan8802_1069 and Cyan8802_2062 and Cyan8802_0096 and Cyan8802_0095 and Cyan8802_0094 and Cyan8802_1039 and Cyan8802_1040 and Cyan8802_1041 and Cyan8802_1042 and Cyan8802_4309 and Cyan8802_3886 and Cyan8802_2573) or (Cyan8802_1070 and Cyan8802_1069 and Cyan8802_2062 and Cyan8802_0096 and Cyan8802_0095 and Cyan8802_0094 and Cyan8802_1039 and Cyan8802_1040 and Cyan8802_1041 and Cyan8802_1042 and Cyan8802_1620 and Cyan8802_3886 and Cyan8802_2573) or (Cyan8802_1070 and Cyan8802_1069 and Cyan8802_2062 and Cyan8802_0096 and Cyan8802_0095 and Cyan8802_0094 and Cyan8802_1039 and Cyan8802_1040 and Cyan8802_1041 and Cyan8802_1042 and Cyan8802_4062 and Cyan8802_4450 and Cyan8802_2573) or (Cyan8802_1070 and Cyan8802_1069 and Cyan8802_2062 and Cyan8802_0096 and Cyan8802_0095 and Cyan8802_0094 and Cyan8802_1039 and Cyan8802_1040 and Cyan8802_1041 and Cyan8802_1042 and Cyan8802_4309 and Cyan8802_4450 and Cyan8802_2573) or (Cyan8802_1070 and Cyan8802_1069 and Cyan8802_2062 and Cyan8802_0096 and Cyan8802_0095 and Cyan8802_0094 and Cyan8802_1039 and Cyan8802_1040 and Cyan8802_1041 and Cyan8802_1042 and Cyan8802_1620 and Cyan8802_4450 and Cyan8802_2573) or (Cyan8802_1070 and Cyan8802_1069 and Cyan8802_2062 and Cyan8802_0096 and Cyan8802_0095 and Cyan8802_0094 and Cyan8802_1039 and Cyan8802_1040 and Cyan8802_1041 and Cyan8802_1042 and Cyan8802_4062 and Cyan8802_4311 and Cyan8802_2573) or (Cyan8802_1070 and Cyan8802_1069 and Cyan8802_2062 and Cyan8802_0096 and Cyan8802_0095 and Cyan8802_0094 and Cyan8802_1039 and Cyan8802_1040 and Cyan8802_1041 and Cyan8802_1042 and Cyan8802_4309 and Cyan8802_4311 and Cyan8802_2573) or (Cyan8802_1070 and Cyan8802_1069 and Cyan8802_2062 and Cyan8802_0096 and Cyan8802_0095 and Cyan8802_0094 and Cyan8802_1039 and Cyan8802_1040 and Cyan8802_1041 and Cyan8802_1042 and Cyan8802_1620 and Cyan8802_4311 and Cyan8802_2573) or (Cyan8802_1070 and Cyan8802_1069 and Cyan8802_2062 and Cyan8802_0096 and Cyan8802_0095 and Cyan8802_0094 and Cyan8802_1039 and Cyan8802_1040 and Cyan8802_1041 and Cyan8802_1042 and Cyan8802_4062 and Cyan8802_1619 and Cyan8802_2573) or (Cyan8802_1070 and Cyan8802_1069 and Cyan8802_2062 and Cyan8802_0096 and Cyan8802_0095 and Cyan8802_0094 and Cyan8802_1039 and Cyan8802_1040 and Cyan8802_1041 and Cyan8802_1042 and Cyan8802_4309 and Cyan8802_1619 and Cyan8802_2573) or (Cyan8802_1070 and Cyan8802_1069 and Cyan8802_2062 and Cyan8802_0096 and Cyan8802_0095 and Cyan8802_0094 and Cyan8802_1039 and Cyan8802_1040 and Cyan8802_1041 and Cyan8802_1042 and Cyan8802_1620 and Cyan8802_1619 and Cyan8802_2573)

5. NAD(P)H dehydrogenase (plastoquinone-8 & 3 protons) (tilacoide), EC 1.6.5.2
   NADH [cytosol] + 4 H+ [cytosol] + Plastoquinone A [thylakoid Lumen] → NAD [cytosol] + 3 H+ [thylakoid Lumen] + Plastoquinol-9 [thylakoid Lumen]
   Genes: (Cyan8802_1070 and Cyan8802_1069 and Cyan8802_2062 and Cyan8802_0096 and Cyan8802_0095 and Cyan8802_0094 and Cyan8802_1039 and Cyan8802_1040 and Cyan8802_1041 and Cyan8802_1042 and Cyan8802_4062 and Cyan8802_3886 and Cyan8802_2573) or (Cyan8802_1070 and Cyan8802_1069 and Cyan8802_2062 and Cyan8802_0096 and Cyan8802_0095 and Cyan8802_0094 and Cyan8802_1039 and Cyan8802_1040 and Cyan8802_1041 and Cyan8802_1042 and Cyan8802_4309 and Cyan8802_3886 and Cyan8802_2573) or (Cyan8802_1070 and Cyan8802_1069 and Cyan8802_2062 and Cyan8802_0096 and Cyan8802_0095 and Cyan8802_0094 and Cyan8802_1039 and Cyan8802_1040 and Cyan8802_1041 and Cyan8802_1042 and Cyan8802_1620 and Cyan8802_3886 and Cyan8802_2573) or (Cyan8802_1070 and Cyan8802_1069 and Cyan8802_2062 and Cyan8802_0096 and Cyan8802_0095 and Cyan8802_0094 and Cyan8802_1039 and Cyan8802_1040 and Cyan8802_1041 and Cyan8802_1042 and Cyan8802_4062 and Cyan8802_4450 and Cyan8802_2573) or (Cyan8802_1070 and Cyan8802_1069 and Cyan8802_2062 and Cyan8802_0096 and Cyan8802_0095 and Cyan8802_0094 and Cyan8802_1039 and Cyan8802_1040 and Cyan8802_1041 and Cyan8802_1042 and Cyan8802_4309 and Cyan8802_4450 and Cyan8802_2573) or (Cyan8802_1070 and Cyan8802_1069 and Cyan8802_2062 and Cyan8802_0096 and Cyan8802_0095 and Cyan8802_0094 and Cyan8802_1039 and Cyan8802_1040 and Cyan8802_1041 and Cyan8802_1042 and Cyan8802_1620 and Cyan8802_4450 and Cyan8802_2573) or (Cyan8802_1070 and Cyan8802_1069 and Cyan8802_2062 and Cyan8802_0096 and Cyan8802_0095 and Cyan8802_0094 and Cyan8802_1039 and Cyan8802_1040 and Cyan8802_1041 and Cyan8802_1042 and Cyan8802_4062 and Cyan8802_4311 and Cyan8802_2573) or (Cyan8802_1070 and Cyan8802_1069 and Cyan8802_2062 and Cyan8802_0096 and Cyan8802_0095 and Cyan8802_0094 and Cyan8802_1039 and Cyan8802_1040 and Cyan8802_1041 and Cyan8802_1042 and Cyan8802_4309 and Cyan8802_4311 and Cyan8802_2573) or (Cyan8802_1070 and Cyan8802_1069 and Cyan8802_2062 and Cyan8802_0096 and Cyan8802_0095 and Cyan8802_0094 and Cyan8802_1039 and Cyan8802_1040 and Cyan8802_1041 and Cyan8802_1042 and Cyan8802_1620 and Cyan8802_4311 and Cyan8802_2573) or (Cyan8802_1070 and Cyan8802_1069 and Cyan8802_2062 and Cyan8802_0096 and Cyan8802_0095 and Cyan8802_0094 and Cyan8802_1039 and Cyan8802_1040 and Cyan8802_1041 and Cyan8802_1042 and Cyan8802_4062 and Cyan8802_1619 and Cyan8802_2573) or (Cyan8802_1070 and Cyan8802_1069 and Cyan8802_2062 and Cyan8802_0096 and Cyan8802_0095 and Cyan8802_0094 and Cyan8802_1039 and Cyan8802_1040 and Cyan8802_1041 and Cyan8802_1042 and Cyan8802_4309 and Cyan8802_1619 and Cyan8802_2573) or (Cyan8802_1070 and Cyan8802_1069 and Cyan8802_2062 and Cyan8802_0096 and Cyan8802_0095 and Cyan8802_0094 and Cyan8802_1039 and Cyan8802_1040 and Cyan8802_1041 and Cyan8802_1042 and Cyan8802_1620 and Cyan8802_1619 and Cyan8802_2573)

6. cytochrome c oxidase, synechocystis (2 protons), EC 1.9.3.1
   4 H+ [cytosol] + 2 Ferrocytochrome c6 [periplasm] + 0.5 O2 [periplasm] → 2 H+ [periplasm] + 2 Ferricytochrome c6 [periplasm] + H2O [periplasm]
   Genes: Cyan8802_0586 and Cyan8802_0585 and Cyan8802_0584 and (Cyan8802_2038 or Cyan8802_3891)

7. cytochrome b6/f complex periplasm, EC 1.10.9.1
   2 H+ [cytosol] + 2 Ferricytochrome c6 [periplasm] + Plastoquinol-9 [periplasm] → 4 H+ [periplasm] + 2 Ferrocytochrome c6 [periplasm] + Plastoquinone A [periplasm]
   Genes: Cyan8802_0780 and Cyan8802_2576 and Cyan8802_0781 and Cyan8802_2577 and (Cyan8802_2038 or Cyan8802_3891)and Cyan8802_0433 and Cyan8802_2537

8. NAD(P)H dehydrogenase (plastoquinone-8 & 3 protons) (periplasm), EC 1.6.5.2
   4 H+ [cytosol] + NADPH [cytosol] + Plastoquinone A [periplasm] → NADP [cytosol] + 3 H+ [periplasm] + Plastoquinol-9 [periplasm]
   Genes: (Cyan8802_1070 and Cyan8802_1069 and Cyan8802_2062 and Cyan8802_0096 and Cyan8802_0095 and Cyan8802_0094 and Cyan8802_1039 and Cyan8802_1040 and Cyan8802_1041 and Cyan8802_1042 and Cyan8802_4062 and Cyan8802_3886 and Cyan8802_2573) or (Cyan8802_1070 and Cyan8802_1069 and Cyan8802_2062 and Cyan8802_0096 and Cyan8802_0095 and Cyan8802_0094 and Cyan8802_1039 and Cyan8802_1040 and Cyan8802_1041 and Cyan8802_1042 and Cyan8802_4309 and Cyan8802_3886 and Cyan8802_2573) or (Cyan8802_1070 and Cyan8802_1069 and Cyan8802_2062 and Cyan8802_0096 and Cyan8802_0095 and Cyan8802_0094 and Cyan8802_1039 and Cyan8802_1040 and Cyan8802_1041 and Cyan8802_1042 and Cyan8802_1620 and Cyan8802_3886 and Cyan8802_2573) or (Cyan8802_1070 and Cyan8802_1069 and Cyan8802_2062 and Cyan8802_0096 and Cyan8802_0095 and Cyan8802_0094 and Cyan8802_1039 and Cyan8802_1040 and Cyan8802_1041 and Cyan8802_1042 and Cyan8802_4062 and Cyan8802_4450 and Cyan8802_2573) or (Cyan8802_1070 and Cyan8802_1069 and Cyan8802_2062 and Cyan8802_0096 and Cyan8802_0095 and Cyan8802_0094 and Cyan8802_1039 and Cyan8802_1040 and Cyan8802_1041 and Cyan8802_1042 and Cyan8802_4309 and Cyan8802_4450 and Cyan8802_2573) or (Cyan8802_1070 and Cyan8802_1069 and Cyan8802_2062 and Cyan8802_0096 and Cyan8802_0095 and Cyan8802_0094 and Cyan8802_1039 and Cyan8802_1040 and Cyan8802_1041 and Cyan8802_1042 and Cyan8802_1620 and Cyan8802_4450 and Cyan8802_2573) or (Cyan8802_1070 and Cyan8802_1069 and Cyan8802_2062 and Cyan8802_0096 and Cyan8802_0095 and Cyan8802_0094 and Cyan8802_1039 and Cyan8802_1040 and Cyan8802_1041 and Cyan8802_1042 and Cyan8802_4062 and Cyan8802_4311 and Cyan8802_2573) or (Cyan8802_1070 and Cyan8802_1069 and Cyan8802_2062 and Cyan8802_0096 and Cyan8802_0095 and Cyan8802_0094 and Cyan8802_1039 and Cyan8802_1040 and Cyan8802_1041 and Cyan8802_1042 and Cyan8802_4309 and Cyan8802_4311 and Cyan8802_2573) or (Cyan8802_1070 and Cyan8802_1069 and Cyan8802_2062 and Cyan8802_0096 and Cyan8802_0095 and Cyan8802_0094 and Cyan8802_1039 and Cyan8802_1040 and Cyan8802_1041 and Cyan8802_1042 and Cyan8802_1620 and Cyan8802_4311 and Cyan8802_2573) or (Cyan8802_1070 and Cyan8802_1069 and Cyan8802_2062 and Cyan8802_0096 and Cyan8802_0095 and Cyan8802_0094 and Cyan8802_1039 and Cyan8802_1040 and Cyan8802_1041 and Cyan8802_1042 and Cyan8802_4062 and Cyan8802_1619 and Cyan8802_2573) or (Cyan8802_1070 and Cyan8802_1069 and Cyan8802_2062 and Cyan8802_0096 and Cyan8802_0095 and Cyan8802_0094 and Cyan8802_1039 and Cyan8802_1040 and Cyan8802_1041 and Cyan8802_1042 and Cyan8802_4309 and Cyan8802_1619 and Cyan8802_2573) or (Cyan8802_1070 and Cyan8802_1069 and Cyan8802_2062 and Cyan8802_0096 and Cyan8802_0095 and Cyan8802_0094 and Cyan8802_1039 and Cyan8802_1040 and Cyan8802_1041 and Cyan8802_1042 and Cyan8802_1620 and Cyan8802_1619 and Cyan8802_2573)

9. cytochrome oxidase bd (plastocianine-8: 2 protons) (periplasm)
   0.5 O2 + Plastoquinol-9 → H2O + Plastoquinone A  (periplasm)

10. NAD(P)H dehydrogenase (plastoquinone-8 & 3 protons) (periplasm), EC 1.6.5.2
   NADH [cytosol] + 4 H+ [cytosol] + Plastoquinone A [periplasm] → NAD [cytosol] + 3 H+ [periplasm] + Plastoquinol-9 [periplasm]
   Genes: (Cyan8802_1070 and Cyan8802_1069 and Cyan8802_2062 and Cyan8802_0096 and Cyan8802_0095 and Cyan8802_0094 and Cyan8802_1039 and Cyan8802_1040 and Cyan8802_1041 and Cyan8802_1042 and Cyan8802_4062 and Cyan8802_3886 and Cyan8802_2573) or (Cyan8802_1070 and Cyan8802_1069 and Cyan8802_2062 and Cyan8802_0096 and Cyan8802_0095 and Cyan8802_0094 and Cyan8802_1039 and Cyan8802_1040 and Cyan8802_1041 and Cyan8802_1042 and Cyan8802_4309 and Cyan8802_3886 and Cyan8802_2573) or (Cyan8802_1070 and Cyan8802_1069 and Cyan8802_2062 and Cyan8802_0096 and Cyan8802_0095 and Cyan8802_0094 and Cyan8802_1039 and Cyan8802_1040 and Cyan8802_1041 and Cyan8802_1042 and Cyan8802_1620 and Cyan8802_3886 and Cyan8802_2573) or (Cyan8802_1070 and Cyan8802_1069 and Cyan8802_2062 and Cyan8802_0096 and Cyan8802_0095 and Cyan8802_0094 and Cyan8802_1039 and Cyan8802_1040 and Cyan8802_1041 and Cyan8802_1042 and Cyan8802_4062 and Cyan8802_4450 and Cyan8802_2573) or (Cyan8802_1070 and Cyan8802_1069 and Cyan8802_2062 and Cyan8802_0096 and Cyan8802_0095 and Cyan8802_0094 and Cyan8802_1039 and Cyan8802_1040 and Cyan8802_1041 and Cyan8802_1042 and Cyan8802_4309 and Cyan8802_4450 and Cyan8802_2573) or (Cyan8802_1070 and Cyan8802_1069 and Cyan8802_2062 and Cyan8802_0096 and Cyan8802_0095 and Cyan8802_0094 and Cyan8802_1039 and Cyan8802_1040 and Cyan8802_1041 and Cyan8802_1042 and Cyan8802_1620 and Cyan8802_4450 and Cyan8802_2573) or (Cyan8802_1070 and Cyan8802_1069 and Cyan8802_2062 and Cyan8802_0096 and Cyan8802_0095 and Cyan8802_0094 and Cyan8802_1039 and Cyan8802_1040 and Cyan8802_1041 and Cyan8802_1042 and Cyan8802_4062 and Cyan8802_4311 and Cyan8802_2573) or (Cyan8802_1070 and Cyan8802_1069 and Cyan8802_2062 and Cyan8802_0096 and Cyan8802_0095 and Cyan8802_0094 and Cyan8802_1039 and Cyan8802_1040 and Cyan8802_1041 and Cyan8802_1042 and Cyan8802_4309 and Cyan8802_4311 and Cyan8802_2573) or (Cyan8802_1070 and Cyan8802_1069 and Cyan8802_2062 and Cyan8802_0096 and Cyan8802_0095 and Cyan8802_0094 and Cyan8802_1039 and Cyan8802_1040 and Cyan8802_1041 and Cyan8802_1042 and Cyan8802_1620 and Cyan8802_4311 and Cyan8802_2573) or (Cyan8802_1070 and Cyan8802_1069 and Cyan8802_2062 and Cyan8802_0096 and Cyan8802_0095 and Cyan8802_0094 and Cyan8802_1039 and Cyan8802_1040 and Cyan8802_1041 and Cyan8802_1042 and Cyan8802_4062 and Cyan8802_1619 and Cyan8802_2573) or (Cyan8802_1070 and Cyan8802_1069 and Cyan8802_2062 and Cyan8802_0096 and Cyan8802_0095 and Cyan8802_0094 and Cyan8802_1039 and Cyan8802_1040 and Cyan8802_1041 and Cyan8802_1042 and Cyan8802_4309 and Cyan8802_1619 and Cyan8802_2573) or (Cyan8802_1070 and Cyan8802_1069 and Cyan8802_2062 and Cyan8802_0096 and Cyan8802_0095 and Cyan8802_0094 and Cyan8802_1039 and Cyan8802_1040 and Cyan8802_1041 and Cyan8802_1042 and Cyan8802_1620 and Cyan8802_1619 and Cyan8802_2573)

11. cytochrome b6/f complex periplasm, EC 1.10.9.1
   2 H+ [cytosol] + 2 Oxidized plastocyanin [periplasm] + Plastoquinol-9 [periplasm] → 4 H+ [periplasm] + 2 Reduced plastocyanin [periplasm] + Plastoquinone A [periplasm]
   Genes: Cyan8802_0780 and Cyan8802_2576 and Cyan8802_0781 and Cyan8802_2577 and Cyan8802_2294 and Cyan8802_0433 and Cyan8802_2537

12. cytochrome c oxidase, synechocystis (2 protons periplasm), EC 1.9.3.1
   4 H+ [cytosol] + 0.5 O2 [periplasm] + 2 Reduced plastocyanin [periplasm] → 2 H+ [periplasm] + H2O [periplasm] + 2 Oxidized plastocyanin [periplasm]
   Genes: (Cyan8802_0586 and Cyan8802_0585 and Cyan8802_0584) and (Cyan8802_2294)

Genes: Cyan8802_3200, Cyan8802_3202, Cyan8802_0586, Cyan8802_0585, Cyan8802_0584, Cyan8802_2038, Cyan8802_3891, Cyan8802_2294, Cyan8802_2631, Cyan8802_0029, Cyan8802_0708, Cyan8802_1882, Cyan8802_0404, Cyan8802_1070, Cyan8802_1069, Cyan8802_2062, Cyan8802_0096, Cyan8802_0095, Cyan8802_0094, Cyan8802_1039, Cyan8802_1040, Cyan8802_1041, Cyan8802_1042, Cyan8802_4062, Cyan8802_3886, Cyan8802_2573, Cyan8802_4309, Cyan8802_1620, Cyan8802_4450, Cyan8802_4311, Cyan8802_1619, Cyan8802_0780, Cyan8802_2576, Cyan8802_0781, Cyan8802_2577, Cyan8802_0433, Cyan8802_2537

Subsystem: Oxidative Phosphorylation